Foxa2 (forkhead box A2)
Mus musculus, TRRUST v2

Content: regulatory links found by sentence-based text mining and checked by hand

Activated targets (13):
- Ferd3l (Fer3 like bHLH transcription factor): PMID 22696295, 20849957, 23254923
- Hadh (hydroxyacyl-Coenzyme A dehydrogenase): PMID 15314688
- Hcrt (hypocretin): PMID 19956259
- Lmx1a (LIM homeobox transcription factor 1 alpha): PMID 22696295
- Lmx1b (LIM homeobox transcription factor 1 beta): PMID 22696295
- Mchr1 (melanin-concentrating hormone receptor 1): PMID 19956259
- Msx1 (msh homeobox 1): PMID 22696295
- Muc2 (mucin 2): PMID 19737569
- Pdx1 (pancreatic and duodenal homeobox 1): PMID 12145169, 9315659, 10652343, 12052878, 19141476
- Sox17 (SRY (sex determining region Y)-box 17): PMID 23033340
- Tbx1 (T-box 1): PMID 12533514
- Vtn (vitronectin): PMID 11997100
- Wnt7b (WNT family member 7B): PMID 11914369

Repressed targets (12):
- Ascl1 (achaete-scute family bHLH transcription factor 1): PMID 23060003
- Otx1 (orthodenticle homeobox 1): PMID 22696295
- Il33 (interleukin 33): PMID 20483781
- Tle4 (transducin-like enhancer of split 4): PMID 22696295
- Lcn5 (lipocalin 5): PMID 17589789, 16414179, 16467259
- G6pc1 (glucose-6-phosphatase catalytic subunit 1): PMID 18847435
- Il13 (interleukin 13): PMID 20483781
- Helt (helt bHLH transcription factor): PMID 22696295
- Sox2 (SRY (sex determining region Y)-box 2): PMID 22696295
- Ccl20 (C-C motif chemokine ligand 20): PMID 20483781
- Ccl11 (C-C motif chemokine ligand 11): PMID 20483781
- Il4 (interleukin 4): PMID 20483781

Targets, direction not stated (15):
- Birc2 (baculoviral IAP repeat-containing 2): PMID 23275033
- Cbx5 (chromobox 5): PMID 21623366
- Cdc73 (cell division cycle 73, Paf1/RNA polymerase II complex component): PMID 18294132
- Cpt1a (carnitine palmitoyltransferase 1a, liver): PMID 17267396
- Cul2 (cullin 2): PMID 18294132
- G6pc2 (glucose-6-phosphatase, catalytic, 2): PMID 18753309
- Gcg (glucagon): PMID 15828872
- Gli2 (GLI-Kruppel family member GLI2): PMID 21093585
- Hhex (hematopoietically expressed homeobox): PMID 10767553
- Hmgcs2 (3-hydroxy-3-methylglutaryl-Coenzyme A synthase 2): PMID 17267396
- Map1b (microtubule-associated protein 1B): PMID 12642491
- Otx2 (orthodenticle homeobox 2): PMID 17389379
- Pgf (placental growth factor): PMID 13678594
- Reg3g (regenerating islet-derived 3 gamma): PMID 16410542
- St18 (suppression of tumorigenicity 18): PMID 23236509
